quinoxaline-2-carboxyl adenylate (cpd34538) in ModelSEED biochemistry

formula C19H17N7O8P, charge -1, mass 502.359; SMILES Nc1ncnc2c1ncn2[C@@H]1O[C@H](COP(=O)([O-])OC(=O)c2cnc3ccccc3n2)[C@@H](O)[C@H]1O; InChIKey VMJWEICPCDRXQL-SCFUHWHPSA-M

MetaCyc CPD-18550

Consumed in:
- PPi + quinoxaline-2-carboxyl adenylate => ATP + H+ + Quinoxaline-2-carboxylic acid (rxn44132)
- ACP + quinoxaline-2-carboxyl adenylate <=> AMP + H+ + QXC-ACP (rxn44413)